seu-3 (WB:WBGene00004785)
Organism: Caenorhabditis elegans
Type: Gene Ontology causal activity model

Annotated activities:
- WBGene00004785 acts causally upstream of or within dorsal/ventral axon guidance [PMID 9473333]